Curated chemical-gene interactions, Comparative Toxicogenomics Database (part 14 of 50)
Organism: Mus musculus

- Progesterone inhibits the reaction [[the compound co-treated with IL4 protein] results in increased expression of IL12B mRNA] (PMID 21977998)
- Progesterone inhibits the reaction [the compound results in increased expression of IL12B mRNA] (PMID 21977998)
- pyrazolanthrone promotes the reaction [the compound results in increased secretion of IL12B protein] (PMID 15778123)
- pyrrolidine dithiocarbamic acid inhibits the reaction [the compound results in increased secretion of IL12B protein] (PMID 15778123)
- Quercetin inhibits the reaction [the compound results in increased expression of IL12B mRNA] (PMID 22185406)
- Resveratrol inhibits the reaction [the compound results in increased expression of IL12B protein] (PMID 14996416)
- rottlerin promotes the reaction [the compound results in increased secretion of IL12B protein] (PMID 16330529)
- SB 203580 inhibits the reaction [the compound results in increased expression of IL12B mRNA] (PMID 11006016)
- SB 203580 inhibits the reaction [the compound results in increased secretion of IL12B protein] (PMID 15778123)
- [sodium arsenite results in increased abundance of Arsenic] inhibits the reaction [the compound results in increased expression of IL12B mRNA] (PMID 33049506)
- SR 144528 inhibits the reaction [1,1-dimethylbutyl-1-deoxy-Delta(9)-THC inhibits the reaction [the compound results in increased secretion of IL12B protein]] (PMID 15821753)
- terameprocol affects the reaction [the compound results in increased expression of IL12B protein] (PMID 19133137)
- TLR4 protein affects the reaction [the compound results in increased expression of IL12B mRNA] (PMID 11123339)
- tobacco tar inhibits the reaction [the compound results in increased expression of IL12B mRNA] (PMID 15894107)
- tocotrienol, delta inhibits the reaction [the compound results in increased expression of IL12B mRNA] (PMID 22185406)
- tricarbonyldichlororuthenium (II) dimer inhibits the reaction [the compound results in increased expression of IL12B mRNA] (PMID 33049506)
- U 0126 promotes the reaction [the compound results in increased secretion of IL12B protein] (PMID 15778123)
- zinc protoporphyrin promotes the reaction [[sodium arsenite results in increased abundance of Arsenic] inhibits the reaction [the compound results in increased expression of IL12B mRNA]] (PMID 33049506)
- chlorophyllin inhibits the reaction [the compound results in increased expression of IL12RB1 mRNA] (PMID 16275627)
- chlorophyllin inhibits the reaction [the compound results in increased expression of IL12RB2 mRNA] (PMID 16275627)
- Clopidogrel inhibits the reaction [the compound results in increased expression of IL13 mRNA] (PMID 19172522)
- coagulin-L inhibits the reaction [the compound results in increased expression of IL13 protein] (PMID 27568862)
- Dexamethasone inhibits the reaction [the compound results in increased expression of IL13 protein] (PMID 27568862)
- goniothalamin inhibits the reaction [the compound results in increased expression of IL13 protein] (PMID 37477137)
- MYD88 protein affects the reaction [[TNFAIP3 gene mutant form results in increased susceptibility to the compound] which results in increased secretion of IL13 protein] (PMID 24453940)
- [TNFAIP3 gene mutant form results in increased susceptibility to the compound] which results in increased secretion of IL13 protein (PMID 24453940)
- (+)-JQ1 compound inhibits the reaction [the compound results in increased expression of IL13RA1 mRNA] (PMID 26582142)
- 2'-hydroxyflavanone inhibits the reaction [the compound results in increased secretion of IL15 protein] (PMID 32800949)
- notoginsenoside R1 inhibits the reaction [the compound results in increased expression of IL15 mRNA] (PMID 25472953)
- (+)-JQ1 compound inhibits the reaction [the compound results in increased expression of IL15RA mRNA] (PMID 26582142)
- [Quercetin co-treated with the compound] results in decreased expression of IL15RA mRNA (PMID 38823456)
- [the compound co-treated with Simvastatin] results in increased expression of IL16 mRNA (PMID 15665042)
- 2'-hydroxyflavanone inhibits the reaction [the compound results in increased secretion of IL17A protein] (PMID 32800949)
- bardoxolone methyl inhibits the reaction [the compound results in increased expression of and results in increased secretion of IL17A protein] (PMID 26918785)
- DCB-SLE1 inhibits the reaction [the compound results in increased expression of IL17A mRNA] (PMID 21677146)
- [Dust co-treated with the compound] results in increased secretion of IL17A protein (PMID 29689377)
- IL17A protein promotes the reaction [the compound results in increased expression of and affects the localization of RELA protein] (PMID 28600744)
- IL17A protein promotes the reaction [the compound results in increased expression of IL17A mRNA] (PMID 28600744, 28600744)
- IL17A protein promotes the reaction [the compound results in increased expression of IL6 protein] (PMID 28600744)
- IL17A protein promotes the reaction [the compound results in increased expression of TNF protein] (PMID 28600744)
- the compound results in increased expression of and results in increased secretion of IL17A protein (PMID 26918785)
- [Particulate Matter co-treated with the compound] results in increased expression of IL17A mRNA (PMID 29689377)
- [Quercetin co-treated with the compound] results in decreased expression of IL17A protein (PMID 38823456)
- [Tetrachlorodibenzodioxin co-treated with the compound] results in decreased expression of IL17RD mRNA (PMID 21212295)
- [Tetrachlorodibenzodioxin co-treated with the compound] results in increased methylation of IL17RD gene (PMID 21212295)
- cordycepin inhibits the reaction [the compound results in increased expression of IL18 mRNA] (PMID 28962083)
- DCB-SLE1 inhibits the reaction [the compound results in increased expression of and results in increased secretion of IL18 protein] (PMID 21677146)
- DCB-SLE1 inhibits the reaction [the compound results in increased expression of IL18 mRNA] (PMID 21677146)
- Estrogens inhibits the reaction [the compound results in increased expression of IL18 mRNA] (PMID 17850464)
- fraxinellone inhibits the reaction [the compound results in increased expression of IL18 protein] (PMID 25448682)
- [Fulvestrant co-treated with Mifepristone] inhibits the reaction [[Progesterone co-treated with Estrogens] inhibits the reaction [the compound results in increased expression of IL18 mRNA]] (PMID 17850464)
- Hirudins inhibits the reaction [[the compound co-treated with Adenosine Triphosphate] results in increased secretion of IL18 protein] (PMID 34212273)
- Ibuprofen inhibits the reaction [[the compound co-treated with Adenosine Triphosphate] results in increased expression of and results in increased secretion of IL18 protein] (PMID 36088791)
- [Irinotecan co-treated with the compound] results in increased expression of and results in increased secretion of IL18 protein (PMID 26431797)
- [Irinotecan co-treated with the compound] results in increased expression of IL18 mRNA (PMID 26431797)
- (+)-JQ1 compound inhibits the reaction [the compound results in increased expression of IL18 mRNA] (PMID 26582142)
- [the compound co-treated with Adenosine Triphosphate] results in increased expression of and results in increased secretion of IL18 protein (PMID 26431797, 36088791)
- [the compound co-treated with Adenosine Triphosphate] results in increased expression of IL18 mRNA (PMID 26431797)
- [the compound co-treated with Adenosine Triphosphate] results in increased secretion of IL18 protein (PMID 34212273)
- [the compound co-treated with Indirubin E804] results in decreased expression of IL18 mRNA (PMID 23107598)
- the compound results in increased expression of and results in increased secretion of IL18 protein (PMID 21677146)
- lycium barbarum polysaccharide inhibits the reaction [the compound results in increased expression of IL18 mRNA] (PMID 35099110)
- lycium barbarum polysaccharide inhibits the reaction [the compound results in increased expression of IL18 protein] (PMID 35099110)
- methyldithiocarbamate inhibits the reaction [the compound results in increased expression of IL18 mRNA] (PMID 15933225)
- N-(1,2,3,5,6,7-hexahydro-S-indacen-4-ylcarbamoyl)-4-(2-hydroxy-2-propanyl)-2-furansulfonamide inhibits the reaction [[the compound co-treated with Adenosine Triphosphate] results in increased expression of and results in increased secretion of IL18 protein] (PMID 36088791)
- NLRP3 protein promotes the reaction [the compound results in increased expression of IL18 mRNA] (PMID 35099110)
- NLRP3 protein promotes the reaction [the compound results in increased expression of IL18 protein] (PMID 35099110)
- prim-O-glucosylcimifugin inhibits the reaction [[the compound co-treated with Adenosine Triphosphate] results in increased expression of and results in increased secretion of IL18 protein] (PMID 36088791)
- [Progesterone co-treated with Estrogens] inhibits the reaction [the compound results in increased expression of IL18 mRNA] (PMID 17850464)
- Progesterone inhibits the reaction [the compound results in increased expression of IL18 mRNA] (PMID 17850464)
- [triptolide co-treated with the compound] results in increased expression of IL18 mRNA (PMID 36328986)
- [triptolide co-treated with the compound] results in increased secretion of IL18 protein (PMID 36328986)
- (+)-JQ1 compound inhibits the reaction [the compound results in increased expression of IL18BP mRNA] (PMID 26582142)
- 4-(4-fluorophenyl)-2-(4-hydroxyphenyl)-5-(4-pyridyl)imidazole inhibits the reaction [the compound results in increased expression of IL1A mRNA] (PMID 16880258)
- Adenosine Triphosphate inhibits the reaction [the compound results in increased expression of IL1A protein] (PMID 26068648)
- [[Air Pollutants results in increased abundance of Particulate Matter] which results in increased susceptibility to the compound] which results in increased secretion of IL1A protein (PMID 37062408)
- Benzene inhibits the reaction [the compound results in increased cleavage of IL1A protein] (PMID 1868253)
- Cadmium inhibits the reaction [the compound results in increased expression of IL1A mRNA] (PMID 26363317)
- coagulin-L inhibits the reaction [the compound results in increased expression of IL1A protein] (PMID 27568862)
- Dexamethasone inhibits the reaction [IL1A protein promotes the reaction [the compound results in increased activity of NOS2 protein]] (PMID 7540993)
- Dexamethasone inhibits the reaction [the compound results in increased expression of IL1A mRNA] (PMID 16880258, 22185406)
- Dexamethasone inhibits the reaction [the compound results in increased expression of IL1A protein] (PMID 27568862)
- hydroquinone inhibits the reaction [the compound results in increased cleavage of IL1A protein] (PMID 1868253)
- IL1A protein promotes the reaction [the compound results in increased expression of NOS2 mRNA] (PMID 7540993)
- IL6 protein affects the reaction [the compound results in increased secretion of IL1A protein] (PMID 15804595)
- Indirubin E804 inhibits the reaction [the compound results in increased expression of IL1A mRNA] (PMID 23107598)
- Indomethacin inhibits the reaction [Benzene inhibits the reaction [the compound results in increased cleavage of IL1A protein]] (PMID 1868253)
- (+)-JQ1 compound inhibits the reaction [the compound results in increased expression of IL1A mRNA] (PMID 25890327, 26582142)
- (+)-JQ1 compound inhibits the reaction [the compound results in increased secretion of IL1A protein] (PMID 26582142)
- [the compound co-treated with Adenosine Triphosphate] results in increased secretion of IL1A protein (PMID 26068648)
- the compound inhibits the reaction [Indirubin E804 results in increased expression of IL1A mRNA] (PMID 23107598)
- the compound promotes the reaction [deoxynivalenol results in increased expression of IL1A mRNA] (PMID 16009389)
- Melatonin inhibits the reaction [the compound results in increased expression of IL1A mRNA] (PMID 21461237)
- methyldithiocarbamate inhibits the reaction [the compound results in increased expression of IL1A mRNA] (PMID 15933225)
- MGLL protein affects the reaction [the compound affects the secretion of IL1A protein] (PMID 30301768)
- MJN110 affects the reaction [the compound affects the secretion of IL1A protein] (PMID 30301768)
- (N-(1-(((cyanoimino)(5-quinolinylamino) methyl) amino)-2,2-dimethylpropyl)-2-(3,4-dimethoxyphenyl)acetamide) inhibits the reaction [Adenosine Triphosphate inhibits the reaction [the compound results in increased expression of IL1A protein]] (PMID 26068648)
- (N-(1-(((cyanoimino)(5-quinolinylamino) methyl) amino)-2,2-dimethylpropyl)-2-(3,4-dimethoxyphenyl)acetamide) inhibits the reaction [[the compound co-treated with Adenosine Triphosphate] results in increased secretion of IL1A protein] (PMID 26068648)
- phenethyl isothiocyanate inhibits the reaction [the compound results in increased expression of IL1A mRNA] (PMID 20423518)
- Quercetin inhibits the reaction [the compound results in increased expression of IL1A mRNA] (PMID 22185406)
- ridaifen-B inhibits the reaction [the compound results in increased expression of IL1A protein] (PMID 29906493)
- [RORA protein affects the susceptibility to the compound] which affects the expression of IL1A (PMID 28698385)
- terameprocol affects the reaction [the compound results in increased expression of IL1A protein] (PMID 19133137)
- 1,2-bis(2-aminophenoxy)ethane N,N,N',N'-tetraacetic acid acetoxymethyl ester inhibits the reaction [[the compound co-treated with aluminum sulfate] results in increased secretion of IL1B protein] (PMID 24158569)
- 1,2-bis(2-aminophenoxy)ethane N,N,N',N'-tetraacetic acid acetoxymethyl ester inhibits the reaction [[the compound co-treated with nickel chloride] results in increased secretion of IL1B protein] (PMID 24158569)
- 1,2-dioleoyl-sn-glycero-3-phosphoglycerol promotes the reaction [[the compound results in increased susceptibility to Silicon Dioxide] which results in increased secretion of IL1B protein] (PMID 36860548)
- 1-(6-((3-methoxyestra-1,3,5(10)-trien-17-yl)amino)hexyl)-1H-pyrrole-2,5-dione inhibits the reaction [ginsenoside Rg1 inhibits the reaction [the compound results in increased expression of IL1B]] (PMID 22214447)
- 1-dodecylsulfonyl-5N,6O-oxomethylidenenojirimycin inhibits the reaction [the compound results in increased expression of IL1B mRNA] (PMID 29191728)
- 1-dodecylsulfonyl-5N,6O-oxomethylidenenojirimycin inhibits the reaction [the compound results in increased metabolism of IL1B protein] (PMID 29191728)
- 2-(2-(4-heptylphenyl)ethyl)-6-hydroxy-benzoic acid inhibits the reaction [the compound results in increased expression of IL1B mRNA] (PMID 28323055)
- 2-(2-amino-3-methoxyphenyl)-4H-1-benzopyran-4-one inhibits the reaction [the compound results in increased expression of IL1B mRNA] (PMID 20712904)
- 2-(3-benzoyl)-4-hydroxy-1,1-dioxo-2H-1,2-benzothiazine-2-yl-1-phenylethanone inhibits the reaction [the compound results in increased expression of IL1B mRNA] (PMID 27523796)
- 2-(4-morpholinyl)-8-phenyl-4H-1-benzopyran-4-one inhibits the reaction [cobaltiprotoporphyrin inhibits the reaction [the compound results in increased expression of IL1B mRNA]] (PMID 25171655)
- 24-norcholan-2,3,24-tryl-2,3,23-sulfuric acid inhibits the reaction [the compound results in increased expression of IL1B mRNA] (PMID 21141967)
- 2-Acetylaminofluorene inhibits the reaction [the compound results in increased expression of IL1B mRNA] (PMID 14670622)
- 2-chloro-4'-methoxychalcone inhibits the reaction [the compound results in increased expression of IL1B mRNA] (PMID 21988173)
- 2-oxothiazolidine-4-carboxylic acid inhibits the reaction [hydroxyethyl methacrylate inhibits the reaction [the compound results in increased secretion of IL1B protein]] (PMID 28188892)
- 3-(3-pyridinyl)-1-(4-pyridinyl)-2-propen-1-one inhibits the reaction [the compound results in increased secretion of IL1B protein] (PMID 30776389)
- 3-(4-chlorophenylselanyl)-1-methyl-1H-indole inhibits the reaction [the compound results in increased expression of IL1B mRNA] (PMID 33038329)
- 3-(4-methylphenylsulfonyl)-2-propenenitrile inhibits the reaction [the compound results in increased expression of IL1B protein] (PMID 24244327, 33109608)
- 3-(5-(2,3-dichlorophenyl)-1H-tetrazol-1-yl)methylpyridine inhibits the reaction [Silicon Dioxide analog promotes the reaction [the compound results in increased expression of IL1B protein]] (PMID 24685903)
- 3-beta-(2-(diethylamino)ethoxy)androst-5-en-17-one inhibits the reaction [[the compound results in increased susceptibility to Silicon Dioxide] which results in increased secretion of IL1B protein] (PMID 36860548)
- 3-methyladenine inhibits the reaction [anemoside B4 inhibits the reaction [the compound results in increased expression of IL1B protein]] (PMID 34051206)
- [3-methylquercetin co-treated with the compound] affects the expression of IL1B mRNA (PMID 20579867)
- 3-methylquercetin inhibits the reaction [the compound results in increased expression of and results in increased secretion of IL1B protein] (PMID 23774260)
- 3-methylquercetin inhibits the reaction [the compound results in increased expression of IL1B mRNA] (PMID 23774260)
- 3-O-beta-D-glucopyranosyl-spinasterol inhibits the reaction [the compound results in increased expression of and results in increased secretion of IL1B protein] (PMID 22595195)
- 3-O-beta-D-glucopyranosyl-spinasterol inhibits the reaction [the compound results in increased expression of IL1B mRNA] (PMID 22595195)
- 4-(4-fluorophenyl)-2-(4-hydroxyphenyl)-5-(4-pyridyl)imidazole inhibits the reaction [the compound results in increased expression of IL1B mRNA] (PMID 16880258)
- 4-(4-fluorophenyl)-2-(4-hydroxyphenyl)-5-(4-pyridyl)imidazole inhibits the reaction [the compound results in increased expression of IL1B protein] (PMID 16880258)
- 4-(4-fluorophenyl)sulfonyl-5-methylthio-2-phenyloxazole analog inhibits the reaction [the compound results in increased expression of IL1B mRNA] (PMID 29650965)
- 4-(4-fluorophenyl)sulfonyl-5-methylthio-2-phenyloxazole analog inhibits the reaction [[Palmitic Acid co-treated with the compound] results in increased secretion of IL1B protein] (PMID 29650965)
- 4-(4-fluorophenyl)sulfonyl-5-methylthio-2-phenyloxazole inhibits the reaction [the compound results in increased expression of IL1B mRNA] (PMID 29650965)
- 4-(4-fluorophenyl)sulfonyl-5-methylthio-2-phenyloxazole inhibits the reaction [[Palmitic Acid co-treated with the compound] results in increased expression of and results in increased cleavage of IL1B protein] (PMID 29650965)
- 4-(4-fluorophenyl)sulfonyl-5-methylthio-2-phenyloxazole inhibits the reaction [[Palmitic Acid co-treated with the compound] results in increased secretion of IL1B protein] (PMID 29650965)
- 4-methylbenzaldehyde analog inhibits the reaction [the compound results in increased expression of IL1B mRNA] (PMID 27569861)
- 4-methylbenzaldehyde analog inhibits the reaction [the compound results in increased expression of IL1B protein] (PMID 27569861)
- 4-methylbenzaldehyde analog inhibits the reaction [the compound results in increased phosphorylation of IL1B protein] (PMID 27569861)
- 4-methylesculetin inhibits the reaction [the compound results in increased secretion of IL1B protein] (PMID 22119283)
- 4-phenylbutyric acid inhibits the reaction [the compound results in increased expression of IL1B protein] (PMID 28245985)
- 5,7-dihydroxy-6-methoxy-2-phenylchromen-4-one analog inhibits the reaction [the compound results in increased expression of IL1B mRNA] (PMID 22101131)
- 5,7-dihydroxy-6-methoxy-2-phenylchromen-4-one analog inhibits the reaction [the compound results in increased secretion of IL1B protein] (PMID 22101131)
- 5,7-dihydroxy-6-methoxy-2-phenylchromen-4-one inhibits the reaction [the compound results in increased expression of IL1B mRNA] (PMID 23236370)
- 7,14-dihydroxydocosa-4,8,10,12,16,19-hexaenoic acid inhibits the reaction [the compound results in increased expression of IL1B protein] (PMID 24038091)
- 8-oxoberberine inhibits the reaction [[the compound co-treated with Galactosamine] results in increased expression of IL1B mRNA] (PMID 35691465)
- 8-oxoberberine inhibits the reaction [[the compound co-treated with Galactosamine] results in increased expression of IL1B protein] (PMID 35691465)
- acetovanillone inhibits the reaction [[the compound co-treated with Uric Acid] results in increased secretion of IL1B protein] (PMID 36796188)
- acetovanillone inhibits the reaction [the compound results in increased secretion of IL1B protein] (PMID 19005069)
- Acetylcysteine inhibits the reaction [the compound results in increased secretion of IL1B protein] (PMID 28814068)
- [Acetylcysteine results in decreased abundance of Reactive Oxygen Species] inhibits the reaction [the compound promotes the reaction [Polystyrenes results in increased expression of IL1B mRNA]] (PMID 35833596)
- [Acetylcysteine results in decreased abundance of Reactive Oxygen Species] inhibits the reaction [the compound promotes the reaction [Polystyrenes results in increased expression of IL1B protein]] (PMID 35833596)
- [Acetylcysteine results in decreased abundance of Reactive Oxygen Species] inhibits the reaction [Polystyrenes promotes the reaction [the compound results in increased expression of IL1B mRNA]] (PMID 35833596)
- [Acetylcysteine results in decreased abundance of Reactive Oxygen Species] inhibits the reaction [Polystyrenes promotes the reaction [the compound results in increased expression of IL1B protein]] (PMID 35833596)
- Adenosine Triphosphate inhibits the reaction [the compound results in increased expression of IL1B protein] (PMID 26068648)
- Adenosine Triphosphate promotes the reaction [the compound results in increased expression of IL1B protein] (PMID 24685903)
- Adenosine Triphosphate promotes the reaction [the compound results in increased secretion of IL1B protein] (PMID 27311643)
- AICA ribonucleotide inhibits the reaction [the compound results in increased expression of IL1B mRNA] (PMID 24465016)
- [[Air Pollutants results in increased abundance of Particulate Matter] results in increased susceptibility to [Dietary Fats co-treated with the compound co-treated with Adenosine Triphosphate]] which results in increased secretion of IL1B protein (PMID 37062408)
- [[Air Pollutants results in increased abundance of Particulate Matter] results in increased susceptibility to [Dietary Fats co-treated with the compound]] which results in increased secretion of IL1B protein (PMID 37062408)
- [[Air Pollutants results in increased abundance of Particulate Matter] results in increased susceptibility to [the compound co-treated with Adenosine Triphosphate]] which results in increased secretion of IL1B protein (PMID 37062408)
- [[Air Pollutants results in increased abundance of Particulate Matter] which results in increased susceptibility to the compound] which results in increased secretion of IL1B protein (PMID 37062408)
- [Alendronate co-treated with the compound] results in increased expression of IL1B protein (PMID 20304105)
- Alendronate promotes the reaction [the compound results in increased expression of IL1B protein] (PMID 20304105)
- alisol B 23-acetate inhibits the reaction [the compound results in increased expression of and results in increased secretion of IL1B protein] (PMID 31707400)
- Alitretinoin inhibits the reaction [the compound results in increased secretion of IL1B protein] (PMID 16303184)
- alpha-chaconine inhibits the reaction [the compound results in increased expression of IL1B mRNA] (PMID 25913072)
- alpha-chaconine inhibits the reaction [the compound results in increased expression of IL1B protein] (PMID 25913072)
- alpha-conotoxin PnIA analog promotes the reaction [the compound results in increased expression of IL1B mRNA] (PMID 35323499)
- alternaramide inhibits the reaction [the compound results in increased expression of IL1B mRNA] (PMID 26620692)
- alternaramide inhibits the reaction [the compound results in increased expression of IL1B protein] (PMID 26620692)
- anandamide inhibits the reaction [the compound results in increased secretion of IL1B protein] (PMID 15748152)
- anemoside B4 inhibits the reaction [the compound results in increased expression of IL1B protein] (PMID 34051206)
- Anti-Inflammatory Agents inhibits the reaction [the compound results in increased expression of IL1B mRNA] (PMID 24304388)
- Antimicrobial Cationic Peptides inhibits the reaction [the compound results in increased expression of IL1B mRNA] (PMID 10975854)
- Aporphines inhibits the reaction [the compound results in increased expression of IL1B mRNA] (PMID 8186192)
- Aporphines inhibits the reaction [the compound results in increased expression of IL1B protein] (PMID 8186192)
- Arsenic Trioxide inhibits the reaction [[the compound co-treated with Adenosine Triphosphate] results in increased expression of IL1B protein] (PMID 23430110)
- Arsenic Trioxide promotes the reaction [the compound results in increased expression of IL1B mRNA] (PMID 20339114)
- asarone inhibits the reaction [the compound results in increased expression of IL1B mRNA] (PMID 25066769)
- Ascorbic Acid inhibits the reaction [Silicon Dioxide analog promotes the reaction [the compound results in increased expression of IL1B protein]] (PMID 24685903)
- ASTM F-75 implant alloy promotes the reaction [the compound results in increased secretion of IL1B protein] (PMID 10602080)
- astragalin inhibits the reaction [the compound results in increased expression of IL1B mRNA] (PMID 22210036)
- Azithromycin inhibits the reaction [the compound results in increased expression of IL1B mRNA] (PMID 21195124)
- Azithromycin inhibits the reaction [the compound results in increased expression of IL1B protein] (PMID 21195124)
- baicalein inhibits the reaction [the compound results in increased expression of IL1B mRNA] (PMID 38664950)
- baicalein inhibits the reaction [the compound results in increased expression of IL1B protein] (PMID 38664950)
- Bee Venoms inhibits the reaction [the compound results in increased expression of IL1B mRNA] (PMID 17570326)
- Berberine inhibits the reaction [[the compound co-treated with Galactosamine] results in increased expression of IL1B mRNA] (PMID 35691465)
- Berberine inhibits the reaction [[the compound co-treated with Galactosamine] results in increased expression of IL1B protein] (PMID 35691465)
- bisdemethoxycurcumin inhibits the reaction [the compound results in increased secretion of IL1B protein] (PMID 38056805)
- bisphenol A promotes the reaction [[Cholesterol co-treated with the compound] results in increased secretion of IL1B protein] (PMID 33239236)
- Buthionine Sulfoximine inhibits the reaction [the compound results in increased secretion of IL1B protein] (PMID 28188892)
- Buthionine Sulfoximine promotes the reaction [hydroxyethyl methacrylate inhibits the reaction [the compound results in increased secretion of IL1B protein]] (PMID 28188892)
- Butylated Hydroxyanisole inhibits the reaction [the compound results in increased expression of IL1B mRNA] (PMID 8186192)
- butyloxycarbonyl-phenylalanyl-leucyl-phenylalanyl-leucyl-phenylalanine inhibits the reaction [lipoxin A4 inhibits the reaction [the compound results in increased expression of IL1B mRNA]] (PMID 21831303)
- butyloxycarbonyl-phenylalanyl-leucyl-phenylalanyl-leucyl-phenylalanine inhibits the reaction [lipoxin A4 inhibits the reaction [the compound results in increased secretion of IL1B protein]] (PMID 21831303)
- CA 074 methyl ester inhibits the reaction [[the compound co-treated with Silicon Dioxide] results in increased secretion of IL1B protein] (PMID 18604214)
- Cadmium inhibits the reaction [the compound results in increased expression of IL1B mRNA] (PMID 26363317)
- Cadmium inhibits the reaction [the compound results in increased secretion of IL1B protein] (PMID 26363317)
- cardamonin inhibits the reaction [the compound results in increased secretion of IL1B protein] (PMID 22696397)
- carnosol inhibits the reaction [[the compound results in increased susceptibility to bavachinin] which results in increased expression of IL1B protein] (PMID 38969277)
- Carthamus yellow inhibits the reaction [the compound results in increased secretion of IL1B protein] (PMID 20848677)
- Carticaine inhibits the reaction [the compound results in increased expression of IL1B protein] (PMID 32687258)
- carveol inhibits the reaction [the compound results in increased expression of IL1B mRNA] (PMID 37967808)
- celastrol inhibits the reaction [the compound results in increased expression of IL1B mRNA] (PMID 31901889)
- chaetoglobosins inhibits the reaction [the compound results in increased expression of IL1B mRNA] (PMID 33285210)
- Chlorquinaldol inhibits the reaction [[the compound co-treated with Adenosine Triphosphate] results in increased secretion of IL1B protein] (PMID 36002070)
- Chlorquinaldol inhibits the reaction [[the compound co-treated with Imiquimod] results in increased secretion of IL1B protein] (PMID 36002070)
- Chlorquinaldol inhibits the reaction [[the compound co-treated with Nigericin] results in increased cleavage of and results in increased secretion of IL1B protein] (PMID 36002070)
- Chlorquinaldol inhibits the reaction [[the compound co-treated with Nigericin] results in increased secretion of IL1B protein] (PMID 36002070)
- Chlorquinaldol inhibits the reaction [[the compound co-treated with Uric Acid] results in increased secretion of IL1B protein] (PMID 36002070)

Compound: Lipopolysaccharides (MeSH D008070)
